MNXR95525: N-acetylglucosaminylarchaeatidylinositol deacetylase

Reaction: acetate (MNXM26) + Glucosaminyl archaetidyl-myo-inositol (MNXM7379) = N-Acetyl-D-glucosaminyl archaetidylinositol (MNXM7560) + H2O (WATER)
Not balanced or not checked.
Compounds:
- acetate (MNXM26; chebi:30089), C2H3O2, charge -1, SMILES CC(=O)[O-]
- Glucosaminyl archaetidyl-myo-inositol (MNXM7379; biggM:gdpgpi)
- N-Acetyl-D-glucosaminyl archaetidylinositol (MNXM7560; biggM:agdpgpi)
- H2O (WATER; mnx:WATER), H2O, charge 0, SMILES [H]O[H]

The same reaction in each source database:
- BiGG AGAID: Acetate + Glucosaminyl archaetidyl-myo-inositol = H2O H2O + N-Acetyl-D-glucosaminyl archaetidylinositol
- ModelSEED rxn10431 (N-acetylglucosaminylarchaeatidylinositol deacetylase; AGAID): H2O + N-Acetyl-D-glucosaminyl archaetidylinositol = Acetate + glucosaminyl archaetidyl-myo-inositol
